TSG101: pathway-derived functional interactions
Reactome functional interaction network. Organism: Homo sapiens.

TSG101 acts on [activation, catalysis, same complex, shared input] RPS27A, UBA52, UBB, UBC.
TSG101 acts on [activation] ARL13B, CETN1, CFTR, EGF, EGFR, GRB2, HBB, HDAC6, HSPA8, IFT88, PARK7, PCNT, PLIN2, PLIN3, PPIA, RNASE1, SOS1.
TSG101 is functionally linked, without direction, to [same complex, same reaction, shared input] CHMP2A, CHMP2B, CHMP3, CHMP4A, CHMP4B, CHMP4C, CHMP6, CHMP7, VPS4A.
TSG101 is functionally linked, without direction, to [same complex, same reaction] CHMP1A.
TSG101 is functionally linked, without direction, to [same complex, shared input] CHMP5, NEDD4L, PDCD6IP, SNF8, VPS25, VPS36, VPS4B, VTA1.
TSG101 is functionally linked, without direction, to [same complex] MVB12A, MVB12B, UBAP1, VPS28, VPS37A, VPS37B, VPS37C, VPS37D.
TSG101 is functionally linked, without direction, to [same reaction, shared input] HGS.
TSG101 is functionally linked, without direction, to [same reaction] ZFYVE28.
TSG101 is functionally linked, without direction, to [shared input] STAM, STAM2.